A compound

## Properties
* Formula: C40H36O12
* Exact mass: 708.2207
* Mol weight: 708.70

## Classification
* Phytochemical compounds > Flavonoids > Complex flavonoids > Diels-Alder adduct of chalcone

Name of this compound: Sanggenon D
KEGG compound C09835

## Cross-references
* CAS: 81422-93-7
* PubChem: 12023
* KNApSAcK: C00001001
* NIKKAJI: J1.496.522J
